Phenanthrene-1,2-oxide (cpd08283) in ModelSEED biochemistry

formula C14H10O, charge 0, mass 194.0; SMILES C1=C[C@H]2O[C@H]2c2ccc3ccccc3c21; InChIKey ALTXUIJFJAHUPS-KGLIPLIRSA-N

KEGG C11431

Formed in:
- NADH + O2 + H+ + Phenanthrene => H2O + NAD + Phenanthrene-1,2-oxide (rxn03926, EC 1.14.13.-)
Consumed in:
- Phenanthrene-1,2-oxide => 1-Phenanthrol (rxn03928)